Amino sugar and nucleotide sugar metabolism and Fructose and mannose metabolism in Kluyveromyces lactis NRRL Y-1140
Subsystem of OptFlux repository model iOD907, a genome-scale metabolic model of Kluyveromyces lactis NRRL Y-1140. It holds 4 reactions and 4 genes.

reaction | equation | compartment | EC | gene rule | PMID
R01326 C3 (ATP+D-Mannose=>ADP+D-Mannose6-phosphate) | C00159 D-Mannose + C00002 ATP -> C00008 ADP + C00275_D-Mannose 6-phosphate_C6H13O9P | cytoplasmic | 2.7.1.1, 2.7.1.7 | RAG5_KLLA0D11352g | -
R01819 C3 (D-Mannose6-phosphate<=>beta-D-Fructose6-phosphate) | C00275_D-Mannose 6-phosphate_C6H13O9P <-> C05345_beta-D-Fructose 6-phosphate_C6H13O9P | cytoplasmic | 5.3.1.8 | PMI40_KLULA_KLLA0D13728g | -
R01818 C3 (D-Mannose6-phosphate<=>D-Mannose1-phosphate) | C00275_D-Mannose 6-phosphate_C6H13O9P <-> C00636_D-Mannose 1-phosphate_C6H13O9P | cytoplasmic | 5.4.2.8 | SEC53_KLULA_KLLA0D05709g | -
R00885 C3 (GTP+D-Mannose1-phosphate=>Diphosphate+GDP-mannose) | C00636_D-Mannose 1-phosphate_C6H13O9P + C00044 GTP -> C00013 Diphosphate + C00096 GDP-mannose | cytoplasmic | 2.7.7.13 | MPG1_KLLA0E05435g | -

Genes: MPG1_KLLA0E05435g, RAG5_KLLA0D11352g, PMI40_KLULA_KLLA0D13728g, SEC53_KLULA_KLLA0D05709g